# hsa-miR-506-3p

Organism: Homo sapiens
Source: DIANA-TarBase

Experimentally supported targets (85):
ADSS2, PTPN1, SLC35F5, TPR, VCL, TFRC, NRG1, ETS1, HIPK1, SRP72, PLEC, SRGAP1, RBM39, HYOU1, BEX3, HCCS, H2BC21, CERS2, MYH9, QNG1, DDAH1, IMP3, SOD2, ASPM, PAFAH1B1,
FSTL1, NT5E, NRAS, PANK3, GPCPD1, RHOG, UBA6, CHIC2, DSG2, PLP2, MAPK1IP1L, TBC1D13, SMOX, DYRK1A, HSPA9, LY6E, NFIC, WSB1, CAPNS1, RAPH1, HGSNAT, SERPINB2, ATP6V0D1, SMIM13, C2orf68,
ZDHHC20, PEAK1, PRPF40A, MAZ, SND1, COL4A1, HIPK3, ZCCHC24, NFIX, PDS5A, CKAP5, NRP1, LAMC1, CCL2, ZFP36L2, PRRX1, MYADM, ARNT2, CYBRD1, RNF146, EGR1, MMP2, UBR4, STAU1, PDXK,
DUSP6, STC1, KLHL18, CTDSP2, NAP1L1, NFE2L1, CARS1, SSH1, ASB1, MARCHF7
